One subsystem of iSSON_1240, a genome-scale metabolic model of Shigella sonnei Ss046: 7 reactions.

Boundary reactions, cytosol, leaves the system: P-Cresol; 5'-deoxyribose; Aminoacetaldehyde; S-Adenosyl-4-methylthio-2-oxobutanoate; (2R,4S)-2-methyl-2,3,3,4-tetrahydroxytetrahydrofuran; Oxamate.

Boundary reactions, periplasm, leaves the system: 2 3 2'3' Tetrakis beta hydroxymyristoyl D glucosaminyl 1 6 beta D glucosamine 1 4' bisphosphate.

Subsystem: Intracellular demand